Caption: Model for the regulation of LHCB expression by plastid signals. Multiple plastid signals, including that generated by defects in plastid protein import, converge at GUN1. Subsequently, the plastid signal generated by import defects acts through the suppression of GLK1 expression but not the activation of ABI4. Although plastid signals generated by norflurazon and lincomycin have been shown to act through the GUN1-ABI4 pathway, they may also act through the GUN1-GLK1 pathway.
Paper: Coordination of Plastid Protein Import and Nuclear Gene Expression by Plastid-to-Nucleus Retrograde Signaling. Tomohiro Kakizaki, et al. Plant Physiol. 2009 Nov;151(3):1339-1353. PMC2773054, F9
Pathway figure: Model for the regulation of LHCB expression by plastid signals
